Receptor: CLDN11
Organism: Homo sapiens
Protein name: Claudin-11

Ligands in cell-cell communication lists:
- CLDN11 (Claudin-11): listed by CellChatDB v2, NicheNet v1, NicheNet v2; CLDN signalling; cell-cell contact; KEGG: hsa04514
- TSPAN3 (Tetraspanin-3): listed by Cellinker (via LIANA), NicheNet v2
- TSPAN33 (Tetraspanin-33): listed by Cellinker (via LIANA), NicheNet v2
- ADAM10 (Disintegrin and metalloproteinase domain-containing protein 10): listed by Cellinker (via LIANA)
- B4DFI2: listed by OmniPath ligrecextra
- CSF1 (Macrophage colony-stimulating factor 1): listed by NicheNet v1; predicted
- ITGB1 (Integrin beta-1): listed by Cellinker (via LIANA)